MNXR182710: RXN-5110

Reaction: diphosphate + beta-myrcene = (2E)-geranyl phosphate
Not balanced or not checked.
Compounds:
- diphosphate (MNXM11; chebi:33019), HO7P2, charge -3, SMILES [H]OP(=O)([O-])OP(=O)([O-])[O-]
- beta-myrcene (MNXM2022; chebi:17221), C10H16, charge 0, SMILES C=CC(=C)CCC=C(C)C
- (2E)-geranyl phosphate (MNXM731876; chebi:88107), C10H17O4P, charge -2, SMILES CC(C)=CCC/C(C)=C/COP(=O)([O-])[O-]

The same reaction in each source database:
- ModelSEED rxn39101 (RXN-5110; reac_807): (E)-geranyl phosphate = PPi + Myrcene
